(R)-pantothenate biosynthesis in Cyanothece sp. (strain PCC 7425 / ATCC 29141)

Class: Cofactor biosynthesis

Sub-pathway: (R)-pantoate from 3-methyl-2-oxobutanoate
Step 1 of 2: 3-methyl-2-oxobutanoate hydroxymethyltransferase, gene panB (Cyan7425_4162), UniProt B8HWP9, EC 2.1.2.11
  (6R)-5,10-methylene-5,6,7,8-tetrahydrofolate + 3-methyl-2-oxobutanoate + H2O = 2-dehydropantoate + (6S)-5,6,7,8-tetrahydrofolate [RHEA:11824]
  Cofactors: Mg(2+)
  Location: Cytoplasm
  Evidence for the pathway: by sequence model
